anthocyanidin 3-O-glucosyltransferase
Rhea reaction RHEA:60100

Enzyme classification: EC 2.4.1.115, anthocyanidin 3-O-glucosyltransferase
Equation: cyanidin + UDP-alpha-D-glucose = cyanidin 3-O-beta-D-glucoside + UDP + H(+)
Participants:
- cyanidin [cyanidin(1−)]: CHEBI:71682; formula C15H9O6, charge -1; SMILES [O-]c1cc2c([O-])cc(O)cc2[o+]c1-c1ccc(O)c(O)c1
- UDP-alpha-D-glucose [UDP-α-D-glucose(2−)]: CHEBI:58885; formula C15H22N2O17P2, charge -2; SMILES O=c1ccn([C@@H]2O[C@H](COP(=O)([O-])OP(=O)([O-])O[C@H]3O[C@H](CO)[C@@H](O)[C@H](O)[C@H]3O)[C@@H](O)[C@H]2O)c(=O)[nH]1
- cyanidin 3-O-beta-D-glucoside [cyanidin 3-O-β-D-glucoside(1−)]: CHEBI:77857; formula C21H19O11, charge -1; SMILES [O-]c1cc([O-])c2cc(O[C@@H]3O[C@H](CO)[C@@H](O)[C@H](O)[C@H]3O)c(-c3ccc(O)c(O)c3)[o+]c2c1
- UDP [UDP(3−)]: CHEBI:58223; formula C9H11N2O12P2, charge -3; SMILES O=c1ccn([C@@H]2O[C@H](COP(=O)([O-])OP(=O)([O-])[O-])[C@@H](O)[C@H]2O)c(=O)[nH]1
- H(+) [hydron]: CHEBI:15378; formula H, charge 1; SMILES [H+]
Reaction SMILES (left to right): [O-]C1=CC2=C([O-])C=C(O)C=C2[O+]=C1C1=CC=C(O)C(O)=C1.O=C1C=CN([C@@H]2O[C@H](COP(=O)([O-])OP(=O)([O-])O[C@H]3O[C@H](CO)[C@@H](O)[C@H](O)[C@H]3O)[C@@H](O)[C@H]2O)C(=O)N1>>[O-]C1=CC([O-])=C2C=C(O[C@@H]3O[C@H](CO)[C@@H](O)[C@H](O)[C@H]3O)C(C3=CC=C(O)C(O)=C3)=[O+]C2=C1.O=C1C=CN([C@@H]2O[C@H](COP(=O)([O-])OP(=O)([O-])[O-])[C@@H](O)[C@H]2O)C(=O)N1.[H+]
Status: approved, chemically balanced.
Gene Ontology function: GO:0047213 anthocyanidin 3-O-glucosyltransferase activity
Cross-references: MetaCyc RXN1F-775; KEGG R06535
Specific form of: an anthocyanidin + UDP-alpha-D-glucose + H(+) = an anthocyanidin 3-O-beta-D-glucoside + UDP (RHEA:20093)

Enzymes curated in Swiss-Prot (6 proteins, 4 organisms):
- Fragaria ananassa (Strawberry) (Fragaria chiloensis x Fragaria virginiana): FGT, Anthocyanidin 3-O-glucosyltransferase 2 (Q5UL10; experimental; PMID:17573033); GT1, Anthocyanidin 3-O-glucosyltransferase 1 (Q66PF5; physiological direction left-to-right; experimental; PMID:18258692)
- Gentiana triflora (Clustered gentian): Anthocyanidin 3-O-glucosyltransferase (Q96493; physiological direction left-to-right; experimental; PMID:8819318)
- Rhododendron delavayi (Rhododendron) (Rhododendron arboreum subsp. delavayi): 3GT1, Anthocyanidin 3-O-galactosyltransferase 3GT1 (P0DO58; physiological direction left-to-right; experimental; PMID:35651780); 3GT6, Anthocyanidin 3-O-galactosyltransferase 3GT6 (P0DO59; physiological direction left-to-right; experimental; PMID:35651780)
- Vitis vinifera (Grape): UFGT, Anthocyanidin 3-O-glucosyltransferase UFGT (P51094; physiological direction left-to-right; experimental; PMID:16482224, PMID:9535914)

Literature: PMID:22098678, PMID:35651780, PMID:751640, PMID:9535914
